ACTN (cpd00361) in ModelSEED biochemistry

formula C4H8O2, charge 0, mass 88.0; SMILES CC(=O)[C@H](C)O; InChIKey ROWKJAVDOGWPAT-VKHMYHEASA-N

Synonyms: (+)-acetoin; (3S)-3-hydroxybutan-2-one; (S)-2-Acetoin; (S)-2-acetoin; (S)-Acetoin; (S)-acetoin; (S)-acetylmethylcarbinol; 1-Hydroxyethyl methyl ketone

KEGG C00466, C01769; MetaCyc ACETOIN, CPD-255; ChEBI 15687, 15688

Formed in:
- NAD + (S,S)-2,3-Butanediol <=> NADH + H+ + ACTN (rxn01686, EC 1.1.1.76)
- NAD + BDOH <=> NADH + H+ + ACTN (rxn02112, EC 1.1.1.4)
- H+ + ALCTT => CO2 + ACTN (rxn02113, EC 4.1.1.5)
- H2O [inside] + ATP [inside] + ACTN [outside] => ADP [inside] + Phosphate [inside] + H+ [inside] + ACTN [inside] (rxn05489)
- H2O [inside] + ATP [inside] + ACTN [inside] => ADP [inside] + Phosphate [inside] + H+ [inside] + ACTN [outside] (rxn05490)
- H+ [outside] + ACTN [outside] <=> H+ [inside] + ACTN [inside] (rxn10426)
- ACTN [inside] <=> ACTN [outside] (rxn11319)
- 2 Acetaldehyde <=> ACTN (rxn13211)
- Pyruvate + H+ + Acetaldehyde <=> CO2 + ACTN (rxn13394)
- NAD + (R,S)-2,3-butanediol <=> NADH + H+ + ACTN (rxn21328, EC 1.1.1.4)
- (R)-Acetoin <=> ACTN (rxn39374, EC 5.1.2.4)
Consumed in:
- NAD + ACTN <=> NADH + H+ + DTYL (rxn01685, EC 1.1.1.-, 1.1.1.304)
- ribose-5-phosphate + ACTN <=> Acetaldehyde + 1-Deoxy-D-altro-heptulose 7-phosphate (rxn01687, EC 2.2.1.4)
- NADP + ACTN <=> NADPH + H+ + DTYL (rxn02049, EC 1.1.1.-, 1.1.1.5)
- ACTN <=> (S)-Acetoin (rxn02115, EC 5.1.2.4)
- NAD + CoA + ACTN <=> NADH + Acetyl-CoA + H+ + Acetaldehyde (rxn09953, EC 2.3.1.190)
- ACTN + Pyruvate-dehydrogenase-lipoate <=> Acetaldehyde + Pyruvate-dehydrogenase-acetylDHlipoyl (rxn58310)